Published model iRS1597: Arachidonic acid metabolism
Organism: Arabidopsis thaliana
5 reactions and 9 genes.
The model file names no subsystems; reactions are grouped by the subsystem or pathway that their identifiers have in BiGG, VMH, KEGG or MetaCyc, so a group may be only a fragment of its pathway.

- H2O + Leukotriene A4 → Leukotriene B4 in the cytoplasm. (7E,9E,11Z,14Z)-(5S,6S)-5,6-Epoxyicosa-7,9,11,14-tetraenoate, encoded by AT5G13520.
- Amino acid + Leukotriene C4 → 5-L-Glutamyl amino acid + Leukotriene D4 in the cytoplasm. (5-Glutamyl)-peptide:amino-acid 5-glutamyltransferase, encoded by GGT1.
- 2 Glutathione + 5(S)-HPETE → H2O + Glutathione disulfide + 5(S)-HETE in the cytoplasm. Glutathione: 5-HPETE oxidoreductase, encoded by GPX8 or GPX1 or GPX2 or GPX4 or GPX5 or GPX6 or GPX7.
- 2 Glutathione + 15(S)-HPETE → H2O + Glutathione disulfide + (15S)-15-Hydroxy-5,8,11-cis-13-trans-eicosatetraenoate in the cytoplasm. Glutathione: 15-HPETE oxidoreductase, encoded by GPX8 or GPX1 or GPX2 or GPX4 or GPX5 or GPX6 or GPX7.
- NADPH + H+ + Prostaglandin E2 → NADP+ + Prostaglandin F2alpha in the cytoplasm. (5Z,13E)-(15S)-9alpha,11alpha,15-trihydroxyprosta-5,13-dienoate:NADP+ 9-oxidoreductase;, no gene assigned.

Genes: AT5G13520, GGT1, GPX8, GPX1, GPX2, GPX4, GPX5, GPX6, GPX7